Cajanus cajan extract
Mus musculus, Comparative Toxicogenomics Database, MeSH C553724

Interactions in context:
- Cajanus cajan extract inhibits the reaction [Acetaminophen results in decreased expression of CAT protein] (PMID 18047802)

Effects on cell and tissue processes:
- Cajanus cajan extract inhibits the reaction [Acetaminophen results in increased membrane lipid catabolic process], in Liver (PMID 18047802)
- Cajanus cajan extract inhibits the reaction [Acetaminophen results in increased membrane lipid catabolic process], in Kidney (PMID 18047802)
- Cajanus cajan extract inhibits the reaction [Acetaminophen results in increased response to oxidative stress], in Hepatocytes (PMID 18047802)
